Organism: Homo sapiens
Source: PanglaoDB, cell type

Members (25):
- ADIPOR1, ANGPTL4, CALCA, CAMP, CDH1, CEBPA, CEBPB, CNR2, CRH, CRHR1, CYP24A1, EXO1, F2RL1, FFAR2, FFAR3, HRH1, IHH, KLF5, KRT7, LTA4H, MUC1, PTGER2, RDH12, S100A7, SRD5A2

Category: Sebocytes